# RFX8 (regulatory factor X8)

Organism: Homo sapiens
Source: CollecTRI2
Regulator class: DNA-binding transcription factor
Content: signed links from curated resources and from text mining of abstracts (ExTRI2); counts in brackets are statements of an increase or a decrease

Activated targets (1):
- DDX24 (DEAD-box helicase 24): ExTRI2; PMID 35763670
